max-2
Caenorhabditis elegans, iPTMnet

Note: the organism is that of the substrates

Substrates (phosphorylation sites) (1):
- mlk-1 (Mitogen-activated protein kinase kinase kinase mlk-1): S355 (UniProt); PMID 20008556
